microRNA: hsa-miR-7150
Species: Homo sapiens
Database: miRTarBase
Content: experimentally tested microRNA to target interactions; genes are those of the organism named

Weak evidence from HITS-CLIP, PMID 19536157 (3):
- ARL6IP4 (ARF like GTPase 6 interacting protein 4)
- NKPD1 (NTPase KAP family P-loop domain containing 1)
- CHSY1 (chondroitin sulfate synthase 1)

Weak evidence from HITS-CLIP, PMID 23313552 (4):
- EIF3L (eukaryotic translation initiation factor 3 subunit L)
- ZNF185 (zinc finger protein 185 with LIM domain)
- RPL37A (ribosomal protein L37a)
- PIM1 (Pim-1 proto-oncogene, serine/threonine kinase)

Weak evidence from HITS-CLIP, PMID 23824327 (17):
CDNF, ERCC6L, EXOSC2, NAV1, UNC13D, TAB1, CD84, PDE3A, WDR13, KDM5A, CPE, IFNAR2, GABRB1, LONRF2, DHTKD1, ELP6, GNL1

Weak evidence from HITS-CLIP, PMID 28735896 (3):
CD99L2, AKR1A1, MYH15

Weak evidence from PAR-CLIP, PMID 20371350 (12):
CC2D1B, TUBD1, COA8, SLC18B1, MIDN, SYNGR2, ATG2A, TGOLN2, TBC1D4, AMER2, LINC02907, RBM23

Weak evidence from PAR-CLIP, PMID 21572407 (8):
DCUN1D3, TBL1XR1, HAND1, ESYT1, SUMO1, PPP1R12A, MIGA1, BMP3

Weak evidence from PAR-CLIP, PMID 22012620 (5):
- ETV5 (ETS variant transcription factor 5)
- MALT1 (MALT1 paracaspase)
- S100A2 (S100 calcium binding protein A2)
- SYNM (synemin)
- TNRC6A (trinucleotide repeat containing adaptor 6A)

Weak evidence from PAR-CLIP, PMID 22100165 (1):
- APCDD1 (APC down-regulated 1)

Weak evidence from PAR-CLIP, PMID 22291592 (2):
MAP1LC3B EDAR

Weak evidence from PAR-CLIP, PMID 23446348 (7):
CREBZF, DYNLL2, PHF19, PPP1R15B, SATB2, ZNF551, ZXDB

Weak evidence from PAR-CLIP, PMID 23592263 (41):
ALKBH5, ARSK, ASB16, ASXL1, ATXN1L, BTG2, CREBRF, CRTAP, DDX19B, DPH2, DPM2, DPYSL5, EEF1A1, EPHB2, GPR156, HDLBP, JADE2, KIAA0513, KRT8, LBX1, LNPK, NECAP1, NFIX, NSUN4, PITPNM3,
PPM1H, PPP1R11, RAC1, RAI1, SAR1B, SERPINH1, SIRPG, STOML3, TAF1D, TEAD1, TMEM109, TOMM20, TP53, TPI1, WNT7B, ZNF710

Weak evidence from PAR-CLIP, PMID 24398324 (2):
- ACER2 (alkaline ceramidase 2)
- PFN1 (profilin 1)

Weak evidence from PAR-CLIP, PMID 26701625 (22):
AKT1S1, CAPN1, CAPN15, CDCP1, CFL1, FSCN1, GTF3C1, HIC2, HNRNPA0, KLHDC10, LDHA, MCL1, MCM5, MLF2, NACC1, RNF40, S100A16, SH3BGRL3, TBL3, TOB2, ZNF471, ZNF740

Weak evidence from PAR-CLIP, PMID 27292025 (9):
DPPA4, IL31RA, KLF13, MOAP1, NDUFB11, NF2, POFUT3, S100A11, ZMYM4
